Text mining of the figure suggests these Homo sapiens genes: NR3C1, MTG1, SGCB, GUCY1A2, GUCY1A1, GUCY1B1, GUCY1B2, PRKG1, MYLK, MYLK2, MYLK3, NOS3, ENO4, RHOA, ARHGDIA, ARHGDIB, ARHGDIG, FZD4, NMUR1, LPAR3, LGR6, MRGPRX3, MRGPRX4, GPR151, OXER1, GPRC6A, MRGPRX1, VN1R17P, GPR166P, GRM1, GRM2, GRM3, GRM4, GRM5, GRM6, GRM7, GRM8, CASR, GABBR1, GABBR2, GPR156, GPR158, GPR179, GPRC5A, GPRC5B, GPRC5C, GPRC5D, ROCK1, ROCK2, NANOS3

Caption: Pathways of contraction and relaxation in cavernosal smooth-muscle cells. Ca2+ influx into cells increases intracellular Ca2+ that is available to bind to calmodulin. This binding causes a conformational change, enabling complexing with MLCK, with subsequent phosphorylation of the myosin–actin complex resulting in smooth muscle contraction and a flaccid penis. The Rho pathway is initiated by GPCR agonist binding, which activates RhoGEF, facilitating RhoA–GDP conversion to RhoA–GTP, and dissociation from inhibitory RhoGDI. RhoA–GTP relocates to the plasma membrane, where it binds to ROCK, facilitating autophosphorylation of ROCK that enhances its ability to phosphorylate and deactivate MLCP, augmenting the contractile response of the cell to Ca2+. Relaxation is largely mediated by cGMP. Conversion of GTP to cGMP is mediated by diffusion of NO into the cell and by GCR activation. cGMP facilitates Ca2+ efflux by activating PKG and cGMP-gated ion channels. Interactions between the pathways are complex. NO can increase expression of RhoA, but cGMP causes phosphorylation of RhoA, preventing interaction with ROCK. ROCK can phosphorylate and inhibit eNOS, and reduce eNOS expression. Abbreviations: cGMP, cyclic GMP; eNOS, endothelial nitric oxide synthase; GCR, guanylyl cyclase receptor; GPCR, G-protein-coupled receptor; MLCK, myosin light chain kinase; MLCP, myosin light chain phosphatase; NO, nitric oxide; PKG, protein kinase G; RhoGDI, RhoA–GDP dissociation inhibitor; RhoGEF, Rho guanine exchange factor; ROCK, Rho-associated protein kinase; sGC, soluble guanylyl cyclase; Y-27632, (R)-(+)-trans-N-(4-pyridyl)-4-(1-aminoethyl)-cyclohexanecarboxamide.
Paper: Understanding and targeting the Rho kinase pathway in erectile dysfunction. Nikolai A. Sopko, et al. Nat Rev Urol. ;11(11):622-628. PMC4696116, F1
Pathway figure: Pathways of contraction and relaxation in cavernosal smooth-muscle cells
